An enzyme

Reaction:
* 2 L-ascorbate + H2O2 + 2 H+ = L-ascorbate + L-dehydroascorbate + 2 H2O (overall reaction)
* (1a) 2 L-ascorbate + H2O2 + 2 H+ = 2 monodehydroascorbate + 2 H2O
* (1b) 2 monodehydroascorbate = L-ascorbate + L-dehydroascorbate (spontaneous)

Reactions in KEGG:
* Ascorbate + Hydrogen peroxide <=> Dehydroascorbate + 2 H2O (R00644)
* 2 Ascorbate + Hydrogen peroxide <=> 2 Monodehydroascorbate + 2 H2O (R09540)
* 2 Monodehydroascorbate <=> Dehydroascorbate + Ascorbate (R03186)

Substrates:
* L-ascorbate; H2O2; H+; monodehydroascorbate

Products:
* L-ascorbate; L-dehydroascorbate; H2O; monodehydroascorbate

Pathways:
* Ascorbate and aldarate metabolism (map00053)
* Glutathione metabolism (map00480)
* Metabolic pathways (map01100)

Name of this enzyme: L-ascorbate peroxidase
EC 1.11.1.11
Class: Oxidoreductases > Acting on a peroxide as acceptor > Peroxidases
Systematic name: L-ascorbate:hydrogen-peroxide oxidoreductase
Also called: L-ascorbic acid peroxidase; L-ascorbic acid-specific peroxidase; ascorbate peroxidase; ascorbic acid peroxidase

Comment:
* A heme protein. Oxidizes ascorbate and low molecular weight aromatic substrates. The monodehydroascorbate radical produced is either directly reduced back to ascorbate by EC 1.6.5.4 [monodehydroascorbate reductase (NADH)] or undergoes non-enzymic disproportionation to ascorbate and dehydroascorbate.

Orthologs:
* L-ascorbate peroxidase (K00434): Arabidopsis APX1, TAPX, APX2, SAPX, APX6, APX3, APX5

History:
* EC 1.11.1.11 created 1983, modified 2010, modified 2011

References:
* Shigeoka S et al. Purification and some properties of L-ascorbic-acid-specific peroxidase in Euglena gracilis Z. Arch Biochem Biophys 201:121-7 (1980) PMID:6772104
* Shigeoka S et al. Metabolism of hydrogen peroxide in Euglena gracilis Z by L-ascorbic acid peroxidase. Biochem J 186:377-80 (1980) PMID:6768357
* Nakano Y and Asada K. Purification of ascorbate peroxidase in spinach chloroplasts; its inactivation in ascorbate-depleted medium and reactivation by monodehydroascorbate radical. Plant Cell Physiol 28:131-140 (1987)
* Patterson WR and Poulos TL. Crystal structure of recombinant pea cytosolic ascorbate peroxidase. Biochemistry 34:4331-41 (1995) PMID:7703247
* Sharp KH et al. Crystal structure of the ascorbate peroxidase-salicylhydroxamic acid complex. Biochemistry 43:8644-51 (2004) PMID:15236572
* Macdonald IK et al. Interaction of ascorbate peroxidase with substrates: a mechanistic and structural analysis. Biochemistry 45:7808-17 (2006) PMID:16784232
